Alkannin beta,beta-dimethylacrylate
KEGG compound C10293

Properties:
- Formula: C21H22O6
- Exact mass: 370.1416
- Mol weight: 370.39

Cross-references:
- CAS: 5162-01-6
- PubChem: 12479
- ChEBI: 2579
- KNApSAcK: C00002788
- J-GLOBAL: J256.532C
